iqcb1 (ZFIN:ZDB-GENE-041212-47)
Organism: Danio rerio
Type: Gene Ontology causal activity model

Annotated activities:
- iqcb1 acts causally upstream of or within pronephros development [genetic interaction: PMID 18723859]
- iqcb1 acts causally upstream of or within opsin transport [mutant phenotype: PMID 21602787]